potensibactin biosynthetic gene cluster from Nocardiopsis potens DSM 45234 (MIBiG BGC0002017)

Organism: Nocardiopsis potens DSM 45234 (NCBI taxon 570268)
Biosynthetic class: NRPS, Type I
Locus: ANBB01000074.1
Annotation: completeness unknown, quality questionable.

Compounds
- potensibactin: C29H42N8O14, 726.2800 Da; class Linear; SMILES O=C(NCC(NCC(NC(CO)C(NC(CO)C(NC(CCCN(O)C(C)=O)C(NC(CCCN1O)C1=O)=O)=O)=O)=O)=O)C2=CC=CC(O)=C2O; structure evidence: NMR [PMID 27694801]; Mass spectrometry [PMID 27694801]

Genes, in cluster order
- ctg4_1 (491 aa, + strand). predicted role: biosynthetic, additional; domain order AMP-binding
- ctg4_2 (221 aa, + strand). predicted role: biosynthetic, additional
- ctg4_3 (446 aa, + strand). predicted role: biosynthetic; domains Orn_monoox
- ctg4_4 (77 aa, + strand). predicted role: biosynthetic, additional; domain order PP-binding
- ctg4_5 (2849 aa, + strand). predicted role: biosynthetic; domain order Condensation_Starter - AMP-binding - PCP - Condensation_LCL - AMP-binding - PCP - Condensation_LCL

References: PMID 27694801